ILF3 (Homo sapiens): relations recorded in Comparative Toxicogenomics Database
Pathway Commons computed the links between genes from records about chemicals. Many just mean that two genes share a chemical or a treatment in the cited papers.

ILF3 has its expression controlled by INS [PMID 28628672]; NOG [PMID 27188386].
ILF3 has its state changed by OGA.
ILF3 is affected by (-)-epigallocatechin 3-gallate [PMID 31195006]; 1-chloro-2,4-dinitrobenzene; 17beta-hydroxy-17-methylestra-4,9,11-trien-3-one [PMID 17220478]; 2-methylcholine [PMID 21179406]; 3-isobutyl-1-methyl-7H-xanthine [PMID 28628672]; 4,4'-sulfonyldiphenol [PMID 28628672]; CGP 52608 [PMID 28238834]; Ca ++ [PMID 10623810]; FR900359 [PMID 37730182]; Resveratrol [PMID 23557933]; Selenium [PMID 19244175]; Vitamin E [PMID 19244175]; acrolein [PMID 32845096]; aflatoxin B1 [PMID 30157460]; all-trans-retinoic acid [PMID 15498508, 16249480, 21934132, 33167477]; benzo[a]pyrene [PMID 27901495, 33278487]; bis(2-chloroethyl) sulfide [PMID 19845377]; bisphenol A [PMID 31675489, 34186270, 37567409]; bisphenol F [PMID 28628672, 34186270]; butanal [PMID 26079696]; cadmium atom [PMID 35301059]; caffeine [PMID 31195006, 35688186]; cisplatin [PMID 27594783]; cobalt dichloride [PMID 19320972, 19376846]; copper(II) oxide [PMID 25470785].
ILF3 is affected by coumarin [PMID 35688186]; crocidolite asbestos [PMID 17331233]; cyclophosphamide [PMID 16322899]; dexamethasone [PMID 28628672]; diazinon [PMID 22964155]; dicrotophos [PMID 28302478]; dorsomorphin [PMID 27188386]; doxorubicin [PMID 16322899]; enzyme inhibitor [PMID 23301498]; genistein [PMID 18847459]; indometacin [PMID 28628672]; ivermectin [PMID 32959892]; lead(0) [PMID 28903495]; methyl methanesulfonate [PMID 23649840]; methylmercury chloride [PMID 23103053, 23179753, 26272509, 27188386]; nickel atom [PMID 25583101]; ozone [PMID 32845096, 35430440]; paracetamol [PMID 25704631]; piroxicam [PMID 21858171]; ribonucleotide; sodium arsenite [PMID 34032870]; sulindac sulfide [PMID 16184548]; sunitinib [PMID 31533062]; tamibarotene [PMID 15498508]; tanespimycin [PMID 31370342].
ILF3 is affected by tert-butyl hydroperoxide [PMID 15336504]; thimerosal [PMID 27188386]; torcetrapib [PMID 23228038]; trichostatin A [PMID 27188386]; troglitazone [PMID 19140230]; valproic acid [PMID 23179753, 25979313]; vorinostat [PMID 27188386].
ILF3 is in a complex with NDRG1; RORA.